zeaxanthin biosynthesis

Organisms with evidence: Phaffia rhodozyma, Arabidopsis thaliana, Haematococcus lacustris, Pantoea ananatis, Synechocystis sp. PCC 6803
Source: MetaCyc

Reaction steps:
1. β-carotene + oxygen + 2 reduced ferredoxin [iron-sulfur] cluster + 2 H+ => β-cryptoxanthin + H2O + 2 oxidized ferredoxin [iron-sulfur] cluster (EC 1.14.99.-; RXN-8025)
   enzyme: β-carotene 3-hydroxylase [Xanthophyllomyces dendrorhous], encoded by crtS (Q3HR17)
   enzyme: β-carotene hydroxylase [Arabidopsis thaliana], encoded by β-OHase 2 (At5g52570), β-OHase 1 (At4g25700)
   enzyme: /β-carotene 3-hydroxylase, gene not recorded (protein β-carotene hydroxylase)
   enzyme: /β-carotene 3-hydroxylase [Haematococcus pluvialis], encoded by CRTZ (Q9SPK6); inhibited by ellipticine
   enzyme: β-carotene hydroxylase [Pantoea ananatis], encoded by crtZ (P21688)
   enzyme: beta-carotene 3-hydroxylase [Synechocystis sp. PCC 6803], encoded by crtR (A0A068MVC0)
2. β-cryptoxanthin + oxygen + 2 reduced ferredoxin [iron-sulfur] cluster + 2 H+ => zeaxanthin + H2O + 2 oxidized ferredoxin [iron-sulfur] cluster (EC 1.14.99.-; RXN-8026)
   enzyme: β-cryptoxanthin hydroxylase [Arabidopsis thaliana], encoded by β-OHase 2 (At5g52570), β-OHase 1 (At4g25700)
   enzyme: β-cryptoxanthin 3'-hydroxylase [Haematococcus pluvialis], encoded by CRTZ (Q9SPK6); inhibited by ellipticine
   enzyme: β-cryptoxanthin 3'-hydroxylase, gene not recorded (protein β-carotene hydroxylase)
   enzyme: β-cryptoxanthin hydroxylase [Pantoea ananatis], encoded by crtZ (P21688)
   enzyme: β-ring carotenoid 3-hydroxylase [Xanthophyllomyces dendrorhous], encoded by crtS (Q3HR17)
   enzyme: beta-ring carotenoid 3-hydroxylase [Synechocystis sp. PCC 6803], encoded by crtR (A0A068MVC0)

Genes (6): crtS, β-OHase 2, β-OHase 1, CRTZ, crtZ, crtR

Identifier: PWY-5944
Pathway class: C40 Carotenoid Biosynthesis
Part of: superpathway of carotenoid biosynthesis in plants
Linked pathways: β-carotene -> beta-carotene biosynthesis
Expected taxonomic range: Fungi; Bacteria; Rhodophyta; Chlorophyta; Viridiplantae
